Bifunctional enzyme IspD/IspF (gene ISPDF, UniProt A7GZI1, HMDBP12203)

Organism: Campylobacter curvus 525.92
EC: 2.7.7.60, 4.6.1.12
Specific function: Bifunctional enzyme that catalyzes the formation of 4-diphosphocytidyl-2-C-methyl-D-erythritol from CTP and 2-C-methyl-D-erythritol 4-phosphate (MEP) (IspD), and catalyzes the conversion of 4-diphosphocytidyl-2-C-methyl-D-erythritol 2-phosphate (CDP-ME2P) to 2-C-methyl-D-erythritol 2,4-cyclodiphosphate (ME-CPP) with a corresponding release of cytidine 5-monophosphate (CMP) (IspF).
Domains: IspD (PF01128), YgbB (PF02542)

Pathways:
Biosynthesis of secondary metabolites (map01110); isopentenyl diphosphate biosynthesis via DXP pathway; Terpenoid backbone biosynthesis (map00900)

Associated metabolites:
2-C-Methyl-D-erythritol

Gene Ontology:
Biological process: terpenoid biosynthetic process; isopentenyl diphosphate biosynthetic process, methylerythritol 4-phosphate pathway
Molecular function: metal ion binding; 2-C-methyl-D-erythritol 4-phosphate cytidylyltransferase activity; 2-C-methyl-D-erythritol 2,4-cyclodiphosphate synthase activity